Text mining of the figure suggests these Homo sapiens genes: FASN, PDC, IDH2, IDH1, FH, BRD4, GLS, MYC, SLC1A5, SLC7A5
Text mining of the figure suggests these Mus musculus genes: fa, Fasn, Acc, Pdc, Idh2, Idh1, fh, Brd4, Gls, Myc, Slc1a5, Slc7a5

Caption: The tricarboxylic acid (TCA) cycle and the glutaminolysis pathway interact in cancer, and both are frequently dysregulated. The metabolism of glutamine is essential for the survival and growth of numerous types of cancer cells. Increased expression of the oncogene MYC results in an increase in glutamine absorption and glutaminolysis in cancer cells. Both the TCA cycle and glutaminolysis contribute to an increase in citrate and acetyl-CoA, which ultimately results in a rise in the fatty acid pool. Reactions that are upregulated in cancer cells are shown by thicker black arrows, and upregulated enzymes are highlighted in bold font. Red indicates current clinical or preclinical cancer medicines that target enzymes related to lipogenesis, the TCA cycle, or glutaminolysis. Cancer cell oncogenes that stimulate lipogenesis, the TCA cycle, or glutaminolysis are denoted in blue. Reproduce with permission from ACS 2018 (Counihan et al., ).
Paper: Recent progress in the development of nanomaterials targeting multiple cancer metabolic pathways: a review of mechanistic approaches for cancer treatment. Ling Zhang, et al. Drug Deliv. 2023;30(1):1-18. PMC9943254, F2
Pathway figure: Recent progress in the development of nanomaterials targeting multiple cancer metabolic pathways: a review of mechanistic approaches for cancer treatment
